tetrahydro-4-hydroxyphenylpyruvate + L-phenylalanine = tetrahydrotyrosine + 3-phenylpyruvate
Rhea reaction RHEA:33131

Left side:
- tetrahydro-4-hydroxyphenylpyruvate: CHEBI:64790; formula C9H11O4, charge -1; SMILES O=C([O-])C(=O)CC1C=CC(O)CC1
- L-phenylalanine [L-phenylalanine zwitterion]: CHEBI:58095; formula C9H11NO2, charge 0; SMILES [NH3+][C@@H](Cc1ccccc1)C(=O)[O-]
Right side:
- tetrahydrotyrosine [tetrahydrotyrosine zwitterion]: CHEBI:64791; formula C9H15NO3, charge 0; SMILES [NH3+]C(CC1C=CC(O)CC1)C(=O)[O-]
- 3-phenylpyruvate [keto-phenylpyruvate]: CHEBI:18005; formula C9H7O3, charge -1; SMILES O=C([O-])C(=O)Cc1ccccc1
Reaction SMILES (left to right): O=C([O-])C(=O)CC1C=CC(O)CC1.[NH3+][C@@H](CC1=CC=CC=C1)C(=O)[O-]>>[NH3+]C(CC1C=CC(O)CC1)C(=O)[O-].O=C([O-])C(=O)CC1=CC=CC=C1
Status: approved, chemically balanced.

Enzymes curated in Swiss-Prot (1 proteins, 1 organisms):
- Atropa belladonna (Belladonna) (Deadly nightshade): ArAT4, Aromatic amino acid aminotransferase 4 (A0A0D3LQY6; physiological direction left-to-right; experimental; PMID:25228340)

Literature: PMID:20052993
